# prenyl-diphosphate:3-methylbut-3-en-1-yl-diphosphate transferase (adding 5 units of 3-methylbut-3-en-1-yl)
KEGG reaction R13302

## Equation
Dimethylallyl diphosphate + 5 Isopentenyl diphosphate <=> all-trans-Hexaprenyl diphosphate + 5 Diphosphate

## Compounds
Diphosphate (C00013, H4P2O7)
Isopentenyl diphosphate (C00129, C5H12O7P2)
Dimethylallyl diphosphate (C00235, C5H12O7P2)
all-trans-Hexaprenyl diphosphate (C01230, C30H52O7P2)

## Substrate-product pairs
Isopentenyl diphosphate / all-trans-Hexaprenyl diphosphate (RC00279)

## Enzymes
hexaprenyl diphosphate synthase (prenyl-diphosphate specific) (EC 2.5.1.158)
